Reaction: O2 + 2-Oxoglutarate + (Pro-Pro-Gly)5 <-> CO2 + Succinate + (Pro-4-hydroxy-Pro-Gly)5 (SABIO-RK)

Arabidopsis thaliana: procollagen-proline dioxygenase (EC 1.14.11.2), P4H1 (Q9ZW86). Source: Cloning and characterization of a low molecular weight prolyl 4-hydroxylase from Arabidopsis thaliana. Effective hydroxylation of proline-rich, collagen-like, and hypoxia-inducible transcription factor alpha-like peptides (PMID 11976332).
  (Pro-Pro-Gly)5 + O2 + 2-Oxoglutarate => CO2 + Succinate + (Pro-4-hydroxy-Pro-Gly)5; cofactor L-Ascorbate, Fe2+; recombinant; pH 7.8, 30 °C; Km((Pro-Pro-Gly)5) 0.00012 M, concentration(L-Ascorbate) 0.001 M, concentration(2-Oxoglutarate) 0.0001 M, concentration(Fe2+) 5e-05 M
Gallus gallus: procollagen-proline dioxygenase (EC 1.14.11.2), P4HA2 (Q5ZLK5), P4HB (P09102), P4HA1 (P16924), P4HB (P09102), P4HA2 (Q5ZLK5), P4HA1 (P16924). Source: Stoicheiometry and Kinetics of the Prolyl 4- Hydroxylase Partial Reaction (PMID 6326839).
  O2 + (Pro-Pro-Gly)5 + 2-Oxoglutarate => Succinate + CO2 + (Pro-4-hydroxy-Pro-Gly)5; tissue embryo; pH 7.7, 37 °C; Km(O2) 0.00019 M, concentration(2-Oxoglutarate) 0.0001 M, Vmax 2.417e-05 mol s^-1 g^-1, concentration(unknown compound) 0.2 mg/ml